Relations of Homo sapiens ATP2B3 in Comparative Toxicogenomics Database, through Pathway Commons
Pathway Commons computed the links between genes from records about chemicals. Many just mean that two genes share a chemical or a treatment in the cited papers.

ATP2B3 is affected by (+)-catechin [PMID 24763279]; Aflatoxin B2 alpha [PMID 30157460]; CGP 52608 [PMID 28238834]; aflatoxin B1 [PMID 30157460]; benzo[a]pyrene [PMID 27901495, 30157460]; benzo[e]pyrene [PMID 30157460]; bisphenol A [PMID 31601247]; clothianidin [PMID 29044138]; diazinon [PMID 22964155]; disodium selenite [PMID 18175754]; fulvestrant [PMID 31601247]; lead(0) [PMID 28903495]; malathion [PMID 37047231]; methapyrilene [PMID 30157460]; tebuconazole [PMID 30458266]; valproic acid [PMID 29154799].
ATP2B3 is in a complex with RORA.